# AgaR regulon

Organism: Clostridium butyricum 5521
Source: RegPrecise 3
Regulator type: Transcription factor
Size: 16 genes in 4 operons
Method: comparative genomics reconstruction; positions are relative to the first gene's start codon

Regulated operons:
Operon CBY_3473-CBY_3474-CBY_3475-agaR-agaS-CBY_3478-agaY
  Site: AAATTGGTTAATACCAAAAA at -19 (score 4.7)
  CBY_3473: PTS system, N-acetylgalactosamine- and galactosamine-specific IIB component (EC 2.7.1.69)
  CBY_3474: PTS system, N-acetylgalactosamine- and galactosamine-specific IIC component (EC 2.7.1.69)
  CBY_3475: PTS system, N-acetylgalactosamine- and galactosamine-specific IID component (EC 2.7.1.69)
  agaR (CBY_3476): Transcriptional regulator of N-Acetylgalactosamine utilization, GntR family
  agaS (CBY_3477): Galactosamine-6-phosphate isomerase (EC 5.3.1.-)
  CBY_3478: PTS system, N-acetylgalactosamine- and galactosamine-specific IIA component (EC 2.7.1.69)
  agaY (CBY_3479): Tagatose 1,6-diphosphate aldolase (EC 4.1.2.40)
Operon agaA
  Site: TTTTTGGTATTAACCAATTT at -285 (score 4.7)
  agaA (CBY_3472): N-acetylgalactosamine-6-phosphate deacetylase (EC 3.5.1.25)
Operon agaR
  Site: TATTTGGTAATTACCACTTA at -201 (score 5.8)
  agaR (CBY_3028): Transcriptional regulator of N-Acetylgalactosamine utilization, GntR family
Operon agaA2-Cbei_4539-Cbei_4538-Cbei_4537-agaK-PF05913-Cbei_4535
  Sites: TAAGTGGTAATTACCAAATA at -267 (score 5.8); TAAGTGGTAATTACCAGTTG at -51 (score 6)
  agaA2 (CBY_3029): N-acetylgalactosamine-6-phosphate deacetylase (EC 3.5.1.25)
  Cbei_4539 (CBY_3030): Putative transcriptional regulator with PTS regulatory domain
  Cbei_4538 (CBY_3031): PTS system, cellobiose-specific IIB component (EC 2.7.1.69)
  Cbei_4537 (CBY_3032): PTS system, lichenan-, cellobiose-specific IIA component (EC 2.7.1.69); PTS system, cellobiose-specific IIC component (EC 2.7.1.69)
  agaK (CBY_3033): Predicted N-acetylgalactosamine kinase (EC 2.7.1.157)
  PF05913 (CBY_3034): Bacterial protein of unknown function (DUF871)
  Cbei_4535 (CBY_3035): PTS system, cellobiose-specific IIC component (EC 2.7.1.69)

Biological process: N-acetylgalactosamine utilization
Regulator family: GntR/Others
Regulator locus tag: CBY_3028, CBY_3476
Regulog: AgaR - Clostridia-1
